EC 1.14.14.94: leukotriene-B4 20-monooxygenase (BRENDA) (part 2 of 2)
Reaction: (6Z,8E,10E,14Z)-(5S,12R)-5,12-dihydroxyicosa-6,8,10,14-tetraenoate + [reduced NADPH-hemoprotein reductase] + O2 = (6Z,8E,10E,14Z)-(5S,12R)-5,12,20-trihydroxyicosa-6,8,10,14-tetraenoate + [oxidized NADPH-hemoprotein reductase] + H2O

Protein in Rattus norvegicus: studied in [Romano 1987, Powell 1984, Sumimoto 1990, Kalsotra 2003]
Natural substrates and products in Rattus norvegicus: (6Z,8E,10E,14Z)-(5S,12R)-5,12-dihydroxyicosa-6,8,10,14-tetraenoate + [reduced NADPH-hemoprotein reductase] + O2 -> (6Z,8E,10E,14Z)-(5S,12R)-5,12,20-trihydroxyicosa-6,8,10,14-tetraenoate + [oxidized NADPH-hemoprotein reductase] + H2O (inactivation of leukotriene B4, a mediator of inflammation) [Romano 1987, Powell 1984, Sumimoto 1990]; lipopolysaccharide treatament suppresses CYP4F4 and upregulates CYP4F5 mRNA expression in rat liver whereas renal CYP4Fs are essentially unchanged. BaSO4 treatment, in contrast, increases both hepatic and renal CYP4F expression levels [Kalsotra 2003]
Substrates and products in Rattus norvegicus: leukotriene B4 + [reduced NADPH-hemoprotein reductase] + O2 -> 20-hydroxy-leukotriene B4 + [oxidized NADPH-hemoprotein reductase] + H2O (leukotriene B4 is identical with (6Z,8E,10E,14Z)-(5S,12R)-5,12-dihydroxyicosa-6,8,10,14-tetraenoate) [Romano 1987, Powell 1984, Sumimoto 1990]; prostaglandin A1 + [reduced NADPH-hemoprotein reductase] + O2 -> 20-hydroxy-prostaglandin A1 + [oxidized NADPH-hemoprotein reductase] + H2O [Sumimoto 1990]
Cofactors in Rattus norvegicus: cytochrome P450 (enzyme contains cytochrome P-450) [Romano 1987, Sumimoto 1990]
Activators (+) in Rattus norvegicus: hepatic enzyme is not induced by phenobarbital or 3-methylcholanthrene [Romano 1987]
Inhibitors (-) in Rattus norvegicus: alpha-naphthoflavone [Romano 1987]; Metyrapone [Romano 1987]; CO [Sumimoto 1990]; leukotriene B4 (substrate prostaglandin A1) [Sumimoto 1990]; prostaglandin A1 [Sumimoto 1990]
Ki in Rattus norvegicus: 0.038 mM for prostaglandin A1 [Sumimoto 1990]; 0.043 mM for leukotriene B4 (substrate prostaglandin A1) [Sumimoto 1990]
KM in Rattus norvegicus: 0.04 mM for leukotriene B4 [Romano 1987]; 0.0661 mM for leukotriene B4 (cosubstrate NADPH) [Romano 1987]; 0.868 mM for leukotriene B4 (cosubstrate NADH) [Romano 1987]; 0.04 mM for prostaglandin A1 [Sumimoto 1990]; 0.042 mM for leukotriene B4 [Sumimoto 1990]
Localisation in Rattus norvegicus: microsome [Romano 1987, Sumimoto 1990]; not cytosol [Romano 1987]
Source tissue in Rattus norvegicus: liver [Romano 1987, Sumimoto 1990, Kalsotra 2003]; leukocyte (polymorphonuclear) [Powell 1984]; kidney [Kalsotra 2003]
pH optimum in Rattus norvegicus: 7.4 [Sumimoto 1990]
Thermal stability in Rattus norvegicus: 50 °C (completely inactivated after 1 h) [Romano 1987]
Names used in Rattus norvegicus: CYP4F4 [Kalsotra 2003]; leukotriene B4 omega-hydroxylase [Kalsotra 2003]; LTB4 omega-hydroxylase [Kalsotra 2003]

Protein in Oryctolagus cuniculus: studied in [Powell 1984]
Natural substrates and products in Oryctolagus cuniculus: (6Z,8E,10E,14Z)-(5S,12R)-5,12-dihydroxyicosa-6,8,10,14-tetraenoate + [reduced NADPH-hemoprotein reductase] + O2 -> (6Z,8E,10E,14Z)-(5S,12R)-5,12,20-trihydroxyicosa-6,8,10,14-tetraenoate + [oxidized NADPH-hemoprotein reductase] + H2O (inactivation of leukotriene B4, a mediator of inflammation) [Powell 1984]
Substrates and products in Oryctolagus cuniculus: leukotriene B4 + [reduced NADPH-hemoprotein reductase] + O2 -> 20-hydroxy-leukotriene B4 + [oxidized NADPH-hemoprotein reductase] + H2O (leukotriene B4 is identical with (6Z,8E,10E,14Z)-(5S,12R)-5,12-dihydroxyicosa-6,8,10,14-tetraenoate) [Powell 1984]
Source tissue in Oryctolagus cuniculus: leukocyte (polymorphonuclear) [Powell 1984]

Protein in Mus musculus CD-1: CD-1 strain [Du 2009]

References:
[Romano 1987] Romano, M.C.; Eckardt, R.D.; Bender, P.E.; Leonard, T.B.; Straub, K.M.; Newton, J.F. Biochemical characterization of hepatic microsomal leukotriene B4 hydroxylases (1987), J. Biol. Chem., 262, 1590-1595.
[Powell 1984] Powell, W.S.; J. Biol. Chem. 259, 3082-3089 (1984) Properties of leukotriene B4 20-hydroxylase from polymorphonuclear leukocytes
[Sumimoto 1990] Sumimoto, H.; Kusunose, E.; Gotoh, Y.; Kusunose, M.; Minakami, S. Leukotriene B4 omega-hydroxylase in rat liver microsomes: identification as a cytochrome P-450 that catalyzes prostaglandin A1 omega-hydroxylation, and participation of cytochrome b5 (1990), J. Biochem., 108, 215-221.
[Kalsotra 2003] Kalsotra, A.; Cui, X.; Antonovic, L.; Robida, A.M.; Morgan, E.T.; Strobel, H.W. Inflammatory prompts produce isoform-specific changes in the expression of leukotriene B(4) omega-hydroxylases in rat liver and kidney (2003), FEBS Lett., 555, 236-242.
[Du 2009] Du, L.; Yin, H.; Morrow, J.D.; Strobel, H.W.; Keeney, D.S. 20-Hydroxylation is the CYP-dependent and retinoid-inducible leukotriene B4 inactivation pathway in human and mouse skin cells (2009), Arch. Biochem. Biophys., 484, 80-86.